mmu-miR-16-5p
Mus musculus, miRTarBase

Content: experimentally tested microRNA to target interactions; genes are those of the organism named

Repressed targets with strong evidence (20):
- App (amyloid beta precursor protein): Immunohistochemistry, In situ hybridization, Luciferase reporter assay, qRT-PCR, Western blot (site UUACUGUACAGAUUGCUGCUU, UUACUGUACAGAUUGCCAAUU); PMID 20619502
- Arl2 (ADP-ribosylation factor-like 2): Luciferase reporter assay, qRT-PCR, Western blot (site AACCCCACCAUGACCUGCUGCUG, AACCCCACCAUGACCUGCUGCUGCUAU); PMID 20007690
- Bcl2 (B cell leukemia/lymphoma 2): qRT-PCR, Western blot, Northern blot, Luciferase reporter assay; qRT-PCR, Western blot, Northern blot, Luciferase reporter assay, Other, Flow cytometry, QRTPCR (site aauaagaaacccUGUGCUGCUa); PMID 18931683, 24898268
- Bcl2l2 (BCL2-like 2): Western blot (site UGUGGUGGGUUUUGGUGCUGCUG, CCAAGGUGCUAACAUUGCUGCUC); PMID 24070634
- Cadm1 (cell adhesion molecule 1): Luciferase reporter assay; PMID 18362358
- Ccnd1 (cyclin D1): qRT-PCR, Western blot, Northern blot, Luciferase reporter assay (site TCTCTTTCACATTGTTTGCTGCTATTGGAGGATCAGTTT, CTCCATTTTCTTATTGCGCTGCTACCGTTGACTTCCAGG); Luciferase reporter assay; qRT-PCR, Western blot, Northern blot, Luciferase reporter assay, Other; PMID 18931683, 19723889, 26440311
- Ccne1 (cyclin E1): Luciferase reporter assay; Luciferase reporter assay, Flow cytometry, QRTPCR, Western blot (site cuCUuAUuUUgUAaGUGCUGCU); Luciferase reporter assay, Flow cytometry, QRTPCR, Western blot; PMID 22583478, 24898268, 26440311
- Cd274 (CD274 antigen): ELISA, qRT-PCR, Western blot; PMID 27241533
- Cd40 (CD40 antigen): Microarray, qRT-PCR, Western blot; PMID 24792245
- Cxcl10 (C-X-C motif chemokine ligand 10): Flow cytometry, Luciferase reporter assay, qRT-PCR, Western blotting; PMID 32797474
- Fgf2 (fibroblast growth factor 2): Microarray, qRT-PCR, Western blot; PMID 24792245
- Il7r (interleukin 7 receptor): Luciferase reporter assay, RNA-seq, Flow cytometry; PMID 31433990
- Jag1 (jagged 1): GFP reporter assay, In situ hybridization, Northern blot, qRT-PCR, Western blot; PMID 20962322
- Jun (Jun proto-oncogene, AP-1 transcription factor subunit): GFP reporter assay, In situ hybridization, Northern blot, qRT-PCR, Western blot; PMID 20962322
- Mdm4 (MDM4 regulator of p53): GFP reporter assay, In situ hybridization, Northern blot, qRT-PCR, Western blot; PMID 20962322
- Plpp3 (phospholipid phosphatase 3): Luciferase reporter assay, qRT-PCR, Microarray (site uAGCAGCAC--GUAAAUA); Luciferase reporter assay, qRT-PCR, Microarray; PMID 24436321
- Rbfox2 (RNA binding protein, fox-1 homolog (C. elegans) 2): Luciferase reporter assay, Western blotting, qRT-PCR (site GUUCACCUGAGGGAUUGCUGCUA); PMID 36674797
- Slc6a4 (solute carrier family 6 (neurotransmitter transporter, serotonin), member 4): Luciferase reporter assay (site AACCUUAACCAGUGCUGCUGUGUAG); PMID 20847275
- Vegfa (vascular endothelial growth factor A): GFP reporter assay, In situ hybridization, Northern blot, qRT-PCR, Western blot; GFP reporter assay, In situ hybridization, Northern blot, qRT-PCR, Western blot, Reporter assay, Microarray; PMID 20962322, 24792245
- Wnt3a (WNT family member 3A): qRT-PCR, Western blot, Northern blot, Luciferase reporter assay (site ATCAACCCCCCGACTGTGCTGCTCGCGAAGGTCCCACAG, TTAATGTTATATCTGATGCTGCTATATCCACTGTCCAAC); PMID 18931683

Tested and not found to be a functional target (1):
- Ccnt2 (cyclin T2): Reporter assay; PMID 15131085

Weak evidence from HITS-CLIP, PMID 19536157 (2):
Bicd1 Irgq

Weak evidence from HITS-CLIP, PMID 21258322 (15):
- Klc1 (kinesin light chain 1)
- Tifab (TRAF-interacting protein with forkhead-associated domain, family member B)
- Tacc1 (transforming, acidic coiled-coil containing protein 1)
- Dhdh (dihydrodiol dehydrogenase)
- Trim2 (tripartite motif-containing 2)
- Fgd4 (FYVE, RhoGEF and PH domain containing 4)
- Fbxo21 (F-box protein 21)
- Pacsin2 (protein kinase C and casein kinase substrate in neurons 2)
- Mapkap1 (mitogen-activated protein kinase associated protein 1)
- Armcx6 (armadillo repeat containing, X-linked 6)
- Idua (iduronidase, alpha-L)
- Bri3bp (Bri3 binding protein)
- Bcl11b (B cell leukemia/lymphoma 11B)
- Nucleolin (nucleolin multifunctional protein)
- Lpcat2b (lysophosphatidylcholine acyltransferase 2B)

Weak evidence from HITS-CLIP, PMID 23597149 (6):
Angel1 Ddx19b Itgav Pomk Sorcs2 Spsb4

Weak evidence from HITS-CLIP, PMID 25083871 (3):
Creb5, Erlin2, Rnf168
